Organism: Homo sapiens
Category: Drug Action

Compounds and other labels in the diagram:
Cycloserine

Pathway: Cycloserine Drug Metabolism Action Pathway (PW144389)